Pathway figure: Model for the synthesis and selection of antigenic peptide substrates during the pioneer round of translation that precedes NMD
Paper: Major source of antigenic peptides for the MHC class I pathway is produced during the pioneer round of mRNA translation. Sebastien Apcher, et al. Proc Natl Acad Sci U S A. 2011 Jul 12;108(28):11572-11577. PMC3136330, F5

Caption: Model for the synthesis and selection of antigenic peptide substrates during the pioneer round of translation that precedes NMD. mRNAs are checked for PTCs during the initial quality control translation that follows newly synthesized and spliced mRNAs. This translation is initiated by the CBC, including CBP20/80, and produces PTPs that are instantly degraded and selected for antigenic peptide processing for the MHC class I pathway. mRNAs found to contain PTCs are targeted for the NMD pathway (), and those mRNAs that pass the quality control mature into mRNP complexes that bind the eIF4E cap-binding factor and initiate canonical translation complexes that govern the synthesis of full-length proteins (). Degradation of full-length proteins plays only a minor role as a source of antigenic peptides for the MHC class I pathway.
